Acetoin, butanediol metabolism

Functional roles, each with the reactions it catalyses.

Glucose-1-phosphate cytidylyltransferase (EC 2.7.7.33)
  CTP + H+ + Glucose-1-phosphate <=> PPi + CDP-glucose (rxn00702)
Similar to CDP-glucose 4,6-dehydratase (EC 4.2.1.45)
  CDP-glucose => H2O + CDP-4-dehydro-6-deoxy-D-glucose (rxn01750)
Dihydrolipoamide dehydrogenase of acetoin dehydrogenase (EC 1.8.1.4)
  NAD + Dihydrolipoamide <=> NADH + H+ + Lipoamide (rxn01241)
  NAD + CoA + ACTN <=> NADH + Acetyl-CoA + H+ + Acetaldehyde (rxn09953)
2,3-butanediol dehydrogenase, R-alcohol forming, (R)- and (S)-acetoin-specific (EC 1.1.1.4)
  NAD + BDOH <=> NADH + H+ + ACTN (rxn02112)
  NAD + (S,S)-2,3-Butanediol <=> NADH + H+ + (S)-Acetoin (rxn02632)
2,3-butanediol dehydrogenase, S-alcohol forming, (R)-acetoin-specific (EC 1.1.1.4)
  NAD + BDOH <=> NADH + H+ + ACTN (rxn02112)
Acetoin (diacetyl) reductase (EC 1.1.1.5)
  NAD + ACTN <=> NADH + H+ + DTYL (rxn01685)
Alpha-acetolactate decarboxylase (EC 4.1.1.5)
  H+ + ALCTT => CO2 + ACTN (rxn02113)
Acetoin dehydrogenase E1 component alpha-subunit (EC 1.2.4.-)
  NAD + CoA + ACTN <=> NADH + Acetyl-CoA + H+ + Acetaldehyde (rxn09953)
Acetoin dehydrogenase E1 component beta-subunit (EC 1.2.4.-)
  NAD + CoA + ACTN <=> NADH + Acetyl-CoA + H+ + Acetaldehyde (rxn09953)
Dihydrolipoamide acetyltransferase component (E2) of acetoin dehydrogenase complex (EC 2.3.1.-)
  Acetyl-CoA + Dihydrolipoamide <=> CoA + S-Acetyldihydrolipoamide (rxn01871)
  NAD + CoA + ACTN <=> NADH + Acetyl-CoA + H+ + Acetaldehyde (rxn09953)
2,3-butanediol dehydrogenase, S-alcohol forming, (S)-acetoin-specific (EC 1.1.1.76)
  NAD + (S,S)-2,3-Butanediol <=> NADH + H+ + (S)-Acetoin (rxn02632)
Acetolactate synthase large subunit (EC 2.2.1.6)
  CO2 + 2-Hydroxyethyl-ThPP <=> Pyruvate + TPP + H+ (rxn00011)
  TPP + ALCTT <=> Pyruvate + 2-Hydroxyethyl-ThPP (rxn02185)
  2-Oxobutyrate + 2-Hydroxyethyl-ThPP <=> TPP + 2-Aceto-2-hydroxybutanoate (rxn03194)
Acetolactate synthase small subunit (EC 2.2.1.6)
  CO2 + 2-Hydroxyethyl-ThPP <=> Pyruvate + TPP + H+ (rxn00011)
  TPP + ALCTT <=> Pyruvate + 2-Hydroxyethyl-ThPP (rxn02185)
  2-Oxobutyrate + 2-Hydroxyethyl-ThPP <=> TPP + 2-Aceto-2-hydroxybutanoate (rxn03194)
Acetolactate synthase small subunit (EC 2.2.1.6), Xanthomonadales type
  CO2 + 2-Hydroxyethyl-ThPP <=> Pyruvate + TPP + H+ (rxn00011)
  TPP + ALCTT <=> Pyruvate + 2-Hydroxyethyl-ThPP (rxn02185)
  2-Oxobutyrate + 2-Hydroxyethyl-ThPP <=> TPP + 2-Aceto-2-hydroxybutanoate (rxn03194)
Acetolactate synthase small subunit (EC 2.2.1.6), predicted
  CO2 + 2-Hydroxyethyl-ThPP <=> Pyruvate + TPP + H+ (rxn00011)
  TPP + ALCTT <=> Pyruvate + 2-Hydroxyethyl-ThPP (rxn02185)
  2-Oxobutyrate + 2-Hydroxyethyl-ThPP <=> TPP + 2-Aceto-2-hydroxybutanoate (rxn03194)
Acetolactate synthase small subunit (EC 2.2.1.6), predicted, Archaeal type
  CO2 + 2-Hydroxyethyl-ThPP <=> Pyruvate + TPP + H+ (rxn00011)
  TPP + ALCTT <=> Pyruvate + 2-Hydroxyethyl-ThPP (rxn02185)
  2-Oxobutyrate + 2-Hydroxyethyl-ThPP <=> TPP + 2-Aceto-2-hydroxybutanoate (rxn03194)
Acetolactate synthase small subunit (EC 2.2.1.6), predicted, Archaeal type 2
  CO2 + 2-Hydroxyethyl-ThPP <=> Pyruvate + TPP + H+ (rxn00011)
  TPP + ALCTT <=> Pyruvate + 2-Hydroxyethyl-ThPP (rxn02185)
  2-Oxobutyrate + 2-Hydroxyethyl-ThPP <=> TPP + 2-Aceto-2-hydroxybutanoate (rxn03194)
Acetolactate synthase, catabolic (EC 2.2.1.6)
  CO2 + 2-Hydroxyethyl-ThPP <=> Pyruvate + TPP + H+ (rxn00011)
  TPP + ALCTT <=> Pyruvate + 2-Hydroxyethyl-ThPP (rxn02185)

Class: Carbohydrates > Fermentation